Organism: Bos taurus
Type: enzyme
EC: 7.1.1.2
General function: Involved in NADH dehydrogenase (ubiquinone) activity
Specific function: Core subunit of the mitochondrial membrane respiratory chain NADH dehydrogenase (Complex I) that is believed to belong to the minimal assembly required for catalysis. Complex I functions in the transfer of electrons from NADH to the respiratory chain. The immediate electron acceptor for the enzyme is believed to be ubiquinone.

## Associated metabolites
NAD; Ubiquinol; QH2; NADH; Ubiquinone; Ubiquinol-6

Protein: NADH-ubiquinone oxidoreductase chain 6 (gene MT-ND6, UniProt P03924, BMDBP00296)